Relations of Homo sapiens POLD3 in PhosphoSitePlus, through Pathway Commons

POLD3 has its phosphorylation controlled by PRKACA [PMID 18669648, 21659604, 21712546, 21983960, 22115753, 22148433 and 10 more].